Pesticides
Danio rerio, Comparative Toxicogenomics Database, MeSH D010575

Effects on cell and tissue processes:
- Pesticides affects larval behavior, in Embryo, Nonmammalian (PMID 33725534)
